Organism: Rattus norvegicus
Source: miRTarBase
Content: experimentally tested microRNA to target interactions; genes are those of the organism named

Repressed targets with strong evidence (3):
- Bcl2l11 (Bcl2-like 11): Immunoblot, Luciferase reporter assay, qRT-PCR, Reporter assay (site GAACCCAGCGUAUGUAGC); PMID 19438724
- Cdkn1b (cyclin-dependent kinase inhibitor 1B): qRT-PCR, Luciferase reporter assay, Western blot (site CUCUAAAAGCAUUGGAUGUAGCA, UUUUUAUCUUUUACUAUGUAGCA); PMID 19150885
- Cdkn1c (cyclin-dependent kinase inhibitor 1C): qRT-PCR, Luciferase reporter assay, Western blot (site UGGGACCUUUCAUUCAUGUAGCA); PMID 19150885

microRNA: rno-miR-221-3p
